Msx1os (MGI:MGI:2136762)
Organism: Mus musculus
Type: Gene Ontology causal activity model

Annotated activities:
- Msx1os acts causally upstream of or within negative regulation of gene expression [direct assay: PMID 11390985]